AmtR regulon
Arthrobacter aurescens TC1, RegPrecise 3

Biological process: Nitrogen metabolism
Effector: GlnK-AMP, signal transduction protein
Regulator family: TetR
Regulator locus tag: AAur_0192
Regulog: AmtR - Micrococcineae
Regulator type: Transcription factor
Regulation mode: repressor
Size: 6 genes in 2 operons
Method: comparative genomics reconstruction; positions are relative to the first gene's start codon

Regulated operons:
- uctT-amt1-amt2-ucaA-ucaB. Site: GAAAACTATCAAGTGACCGATATT at -90 (score 4.9). Genes: uctT (AAur_0190): Urea carboxylase-related transporter, Amino acid permease family; amt1 (AAur_0189): Urea carboxylase-related aminomethyltransferase (EC 2.1.2.10); amt2 (AAur_0188): Urea carboxylase-related aminomethyltransferase (EC 2.1.2.10); ucaA (AAur_0187): Urea carboxylase (EC 6.3.4.6); ucaB (AAur_0186): Allophanate hydrolase (EC 3.5.1.54).
- amtR. Site: AATATCGGTCACTTGATAGTTTTC at -162 (score 4.9). Genes: amtR (AAur_0192): Transcriptional regulator of urea utilization, TetR family.
